C1y-C2y:*-*:C1a+C8y+N1x-C1a+C8y+N2x; N1x-N2x:*-*:C1x+C1y-C1x+C2y
KEGG reaction class RC02223 (atom-type changes at the reaction centre, the different atoms and the matched atoms)

Substrate-product pairs
- Harmaline / Tetrahydroharmine

Reactions
- Harmaline <=> Tetrahydroharmine (R08486)
